Glycerophospholipid metabolism in Chlamydia felis (strain Fe/C-56) (Chlamydophila felis)

Class: Membrane lipid metabolism

Member: Glycerol-3-phosphate dehydrogenase [NAD(P)+], gene gpsA (CF0102), UniProt Q256B4, EC 1.1.1.94
  dihydroxyacetone phosphate + NADH + H(+) => sn-glycerol 3-phosphate + NAD(+) [RHEA:11092]
  dihydroxyacetone phosphate + NADPH + H(+) => sn-glycerol 3-phosphate + NADP(+) [RHEA:11096]
  Location: Cytoplasm
  Function: Catalyzes the reduction of the glycolytic intermediate dihydroxyacetone phosphate (DHAP) to sn-glycerol 3-phosphate (G3P), the key precursor for phospholipid synthesis.
  Evidence for the pathway: by sequence model
